SynGO synapse annotation of Ncan
Organism: Mus musculus
Type: Gene Ontology causal activity model
Rationale: Fig.6: "Electrophysiological characterization of neurocan-deficient mice" - "No significant differences were detectable in basic synaptic transmission, e.g., input-output curve and paired-pulse facilitation (data not shown). In contrast, maintenance of LTP was disturbed to some extent. While tetanic stimulation of CA1 pyramidal cells induced a rapid and profound synaptic potentiation in slices from homozygous neurocan-deficient mice, which did not significantly differ from that of wild-type controls, the potentiation decayed more rapidly in knockout animals than in wild-type animals (Fig. (Fig.6A).6A)". Experimental description: - "Generation of neurocan-deficient mice."
Gene products: Ncan

Annotated activities:
1. activity of Ncan [field potential recording, knockout: PMID 11486035]
   part of: modulation of chemical synaptic transmission (occurs in glutamatergic synapse (part of hippocampal formation)) [PMID 11486035]